Text mining of the figure suggests these Homo sapiens genes: MAG, CDS1, PSD2

Caption: Hypothetical representation of the link between the Hog1 MAPK and the lipid metabolic pathways activated in R. microsporus during symbiosis establishment. Genes are named according to S. cerevisiae nomenclature. Red circles and arrows represent genes up-regulated during symbiosis establishment; gray circles and black arrows depict genes not DE; dashed arrows represent unknown links, or uncertainty of precursor. In the metabolic pathway, names of the up-regulated genes are written adjacent to the metabolic conversions in which they are involved. Asterisks denote R. microsporus ATCC 52813 predicted protein annotations: DAG kinases (protein ID 315343 and 249146), phospholipases D (protein ID 277488 and 209457), and lipases (protein ID 249672, 281243, and 250139). The well-characterized yeast lipid metabolic pathway was used in the construction of this figure (, , ).
Paper: Lipid metabolic changes in an early divergent fungus govern the establishment of a mutualistic symbiosis with endobacteria. Olga A. Lastovetsky, et al. Proc Natl Acad Sci U S A. 2016 Dec 27;113(52):15102-15107. PMC5206550, F1
Pathway figure: Hypothetical representation of the link between the Hog1 MAPK and the lipid metabolic pathways activated in R
